Category: nicotinic cholinergic
Organism: Homo sapiens
Source: HGNC, functional category of intercellular communication
Parent category: receptor

Members (16):
CHRNA1, CHRNA10, CHRNA2, CHRNA3, CHRNA4, CHRNA5, CHRNA6, CHRNA7, CHRNA9, CHRNB1, CHRNB2, CHRNB3, CHRNB4, CHRND, CHRNE, CHRNG